Reaction: H+ + NADPH + O2 + Pregnenolone <-> H2O + NADP+ + 7alpha-Hydroxypregnenolone (SABIO-RK)

Mus musculus: With reduced flavin or flavoprotein as one donor, and incorporation of one atom of oxygen (EC 1.14.14), Cyp7b1 (Q60991). Source: Cyp7b, a novel brain cytochrome P450, catalyzes the synthesis of neurosteroids 7alpha-hydroxy dehydroepiandrosterone and 7alpha- hydroxy pregnenolone (PMID 9144166).
  O2 + Pregnenolone + NADPH + H+ => H2O + NADP+ + 7alpha-Hydroxypregnenolone; tissue brain